microRNA: mmu-miR-292a-3p
Species: Mus musculus
Database: miRTarBase
Content: experimentally tested microRNA to target interactions; genes are those of the organism named

Weak evidence from HITS-CLIP, PMID 21258322 (3):
Ifngr2, Lrp2bp, Pik3c2a

Weak evidence from HITS-CLIP, PMID 23142080 (2):
Agtrap Fam168b

Weak evidence from HITS-CLIP, PMID 23597149 (3):
Mup13, Mup7, Serpinf2

Weak evidence from HITS-CLIP, PMID 25083871 (4):
Dnajb1, Myl6b, Pdp2, Strbp
